TUBG1: pathway-derived functional interactions
Reactome functional interaction network. Organism: Homo sapiens.

- TUBG1 acts on [catalysis] RAB8A.
- TUBG1 is acted on by [activation, catalysis, same complex, shared input] PLK1.
- TUBG1 is acted on by [activation] SEPTIN2.
- TUBG1 is functionally linked, without direction, to [same complex, shared input] ACTR1A, AHI1, AJUBA, AKAP9, ALMS1, B9D1, B9D2, BORA, C2CD3, CC2D2A, CCP110, CDK1, CDK5RAP2, CEP131, CEP135, CEP152, CEP164, CEP192, CEP250, CEP290, CEP41, CEP43, CEP57, CEP63, CEP70, CEP72, CEP76, CEP78, CEP83, CEP89, CETN2, CKAP5, CLASP1, CNTRL, CPAP, CSNK1D, CSNK1E, DCTN1, DCTN2, DCTN3, DYNC1H1, DYNC1I2, DYNLL1, FBF1, HAUS1, HAUS2, HAUS3, HAUS4, HAUS5, HAUS6, HAUS7, HAUS8, HMMR, HSP90AA1, MAPRE1, MARK4, MKS1, MZT1, MZT2A, MZT2B, NDE1, NEDD1, NEK2, NINL, NME7, NPHP1, NPHP4, NUMA1, ODF2, OFD1, PAFAH1B1, PCM1, PCNT, PLK4, PPP2R1A, PRKACA, PRKAR2B, RAB11A, RAB3IP, RPGRIP1L, SCLT1, SDCCAG8, SFI1, SSNA1, TCTN1, TCTN2, TCTN3, TMEM216, TMEM67, TPX2, TTBK2, TUBA1A, TUBA4A, TUBB, TUBB4A, TUBB4B, TUBG2, TUBGCP2, TUBGCP3, TUBGCP4, TUBGCP5, TUBGCP6, YWHAE, YWHAG.
- TUBG1 is functionally linked, without direction, to [same complex] AURKA, CEP162, CEP97, IQCB1, KIF24.